ABHD17AP5 (Homo sapiens): relations recorded in Comparative Toxicogenomics Database

ABHD17AP5 is affected by S-(1,2-dichlorovinyl)-L-cysteine [PMID 35811015]; lipopolysaccharide [PMID 35811015].